One subsystem of Haecon_GEMv05, a genome-scale metabolic model of Haemonchus contortus: 13 reactions and 6 genes.

reaction | equation | compartment | EC | gene rule | PMID
phytanoyl-CoA, 2-oxoglutarate:oxygen oxidoreductase (2-hydroxylating) | AKG + O2 + (3R)-phytanoyl-CoA → (3R)-2-hydroxyphytanoyl-CoA + CO2 + succinate | peroxisome | 1.14.11.18 | V3C99_008294 | 8954107, 16186124, 11555634
MAR03488 | H2O + NAD+ + (2R)-pristanal → (2R)-pristanic acid + 2 H+ + NADH | peroxisome | 1.14.11.18 | V3C99_008294 | 9662422, 11356164
MAR03491 | (2R)-pristanoyl-CoA ⇌ (2S)-pristanoyl-CoA | peroxisome | 5.1.99.4 | V3C99_007607 | 11060344, 11060359, 7649182
MAR03498 | (2S)-pristanoyl-CoA + FAD → FADH2 + trans-2,3-dehydropristanoyl-CoA | peroxisome | 1.3.3.6 | V3C99_004769 | 11356164, 9271077, 8387517, 8943006, 15599942
MAR03501 | H2O + trans-2,3-dehydropristanoyl-CoA → 3-hydroxypristanoyl-CoA | peroxisome | 4.2.1.17 | V3C99_005832 and V3C99_013502 | 11060359, 16385454, 8902629, 9089413
4,8,12-trimethyltridecanoyl-CoA:propanoyl-CoA C2-4,8,12-trimethyltridecanoyltransferase | 3-ketopristanoyl-CoA + CoA → 4,8,12-trimethyltridecanoyl-CoA + propanoyl-CoA | peroxisome | 2.3.1.154 | V3C99_015297 | 10706581, 16685654
MAR03506 | 4,8,12-trimethyltridecanoyl-CoA + FAD → (4R,8R,12R)-trimethyl-(2E)-tridecenoyl-CoA + FADH2 | peroxisome | 1.3.3.6 | V3C99_004769 | 11356164, 9271077, 9469587
MAR03508 | (4R,8R,12R)-trimethyl-(2E)-tridecenoyl-CoA + H2O → 3(R)-hydroxy-(4R,8R,12R)-trimethyl-tridecanoyl-CoA | peroxisome | 4.2.1.17 | V3C99_005832 and V3C99_013502 | 11060359
MAR03510 | 3-oxo-(4R,8R,12R)-trimethyl-tridecanoyl-CoA + CoA → (2R,6R,10R)-trimethyl-hendecanoyl-CoA + acetyl-CoA | peroxisome | 2.3.1.16 | V3C99_015297 | 11060359
MAR03511 | (2R,6R,10R)-trimethyl-hendecanoyl-CoA → (2S,6R,10R)-trimethyl-hendecanoyl-CoA | peroxisome | 5.1.99.4 | V3C99_007607 | 11060359
MAR03512 | (2S,6R,10R)-trimethyl-hendecanoyl-CoA + FAD → (2S,6R,10R)-trimethyl-(2E)-hendecenoyl-CoA + FADH2 | peroxisome | 1.3.3.6 | V3C99_004769 | 11356164, 9271077
MAR03513 | (2S,6R,10R)-trimethyl-(2E)-hendecenoyl-CoA + H2O → 3(R)-hydroxy-(2S,6R,10)-trimethyl-hendecanoyl-CoA | peroxisome | 4.2.1.17 | V3C99_005832 and V3C99_013502 | 11060359
MAR03515 | 3-oxo-(2S,6R,10R)-trimethyl-hendecanoyl-CoA + CoA → 4(R),8-dimethyl-nonanoyl-CoA + propanoyl-CoA | peroxisome | 2.3.1.154 | V3C99_015297 | 11060359

Subsystem: Beta oxidation of phytanic acid (peroxisomal)